Organism: Homo sapiens
Source: CollecTRI2
Regulator class: DNA-binding transcription factor
Content: signed links from curated resources and from text mining of abstracts (ExTRI2); counts in brackets are statements of an increase or a decrease

Activated targets (112):
- AHSP (alpha hemoglobin stabilizing protein): NTNU Curated; PMID 16186125
- ALDH1A1 (aldehyde dehydrogenase 1 family member A1): ExTRI2; PMID 22701763
- ALDH3A1 (aldehyde dehydrogenase 3 family member A1): NTNU Curated, Pavlidis2021 (2 up, 0 down); PMID 18436815
- ALDOA (aldolase, fructose-bisphosphate A): ExTRI2 (2 up, 0 down); PMID 34997215
- APC (APC regulator of Wnt signaling pathway): ExTRI2; PMID 26276171
- ATP6V1E1 (ATPase H+ transporting V1 subunit E1): GEREDB; PMID 12133827
- ATP9B (ATPase phospholipid transporting 9B): ExTRI2; PMID 15728583
- BCL2 (BCL2 apoptosis regulator): ExTRI2, NTNU Curated (6 up, 1 down); PMID 16186795, 25940785, 34966948, 35711734, 37369719
- C4A (complement C4A (Chido/Rodgers blood group)): ExTRI2 (2 up, 0 down); PMID 11997177, 9022044
- CAT (catalase): ExTRI2, NTNU Curated (3 up, 0 down); PMID 21985966
- CCND1 (cyclin D1): ExTRI2, TRRUST, NTNU Curated, DoRothEA_A (11 up, 1 down); PMID 12391146, 14645506, 15885880, 15282324, 24121026, 22704330
- CD274 (CD274 molecule): ExTRI2 (4 up, 0 down); PMID 33594317
- CD79A (CD79a molecule): ExTRI2 (2 up, 0 down); PMID 11000405
- CD79B (CD79b molecule): ExTRI2 (2 up, 2 down); PMID 10679093, 11000405
- CDH2 (cadherin 2): ExTRI2; PMID 37246325
- CDKN1A (cyclin dependent kinase inhibitor 1A): NTNU Curated; PMID 19118657
- CDX4 (caudal type homeobox 4): NTNU Curated; PMID 15950614
- CEBPB (CCAAT enhancer binding protein beta): ExTRI2; PMID 36374849
- CKM (creatine kinase, M-type): ExTRI2; PMID 8206996
- CNTF (ciliary neurotrophic factor): ExTRI2, NTNU Curated (2 up, 0 down); PMID 16684879
- CRISP3 (cysteine rich secretory protein 3): NTNU Curated; PMID 8887646
- CRK (CRK proto-oncogene, adaptor protein): ExTRI2 (2 up, 0 down); PMID 33594317
- CSF2 (colony stimulating factor 2): ExTRI2; PMID 8120390
- CSN2 (casein beta): ExTRI2, NTNU Curated (18 up, 0 down); PMID 12151092, 14729276, 15798204, 16965262, 19266165, 23313770, 24861805, 27044595 and 1 more
- CXCR5 (C-X-C motif chemokine receptor 5): ExTRI2, HTRI, DoRothEA_A; PMID 14993281
- CYBB (cytochrome b-245 beta chain): ExTRI2 (2 up, 0 down); PMID 37381986
- CYP2A6 (cytochrome P450 family 2 subfamily A member 6): ExTRI2, NTNU Curated (2 up, 0 down); PMID 15671201
- CYP2D6 (cytochrome P450 family 2 subfamily D member 6 (gene/pseudogene)): ExTRI2; PMID 29175413
- DAP (death associated protein): ExTRI2; PMID 30063439
- DNMT3A (DNA methyltransferase 3 alpha): ExTRI2 (4 up, 0 down); PMID 37592110, 30247265
- E2F2 (E2F transcription factor 2): ExTRI2; PMID 36084669
- EDN1 (endothelin 1): ExTRI2; PMID 37381986
- EFNA1 (ephrin A1): ExTRI2; PMID 30063439
- ELK1 (ETS transcription factor ELK1): ExTRI2; PMID 24717932
- EMC10 (ER membrane protein complex subunit 10): NTNU Curated; PMID 17242186
- ETS1 (ETS proto-oncogene 1, transcription factor): NTNU Curated; PMID 8247540
- FABP2 (fatty acid binding protein 2): NTNU Curated; PMID 18634911
- FGF2 (fibroblast growth factor 2): ExTRI2 (3 up, 0 down); PMID 25330741
- FGFR2 (fibroblast growth factor receptor 2): ExTRI2, GEREDB (2 up, 0 down); PMID 18462018
- GADD45A (growth arrest and DNA damage inducible alpha): ExTRI2, TRRUST, NTNU Curated, DoRothEA_A (9 up, 2 down); PMID 11525640, 11420680, 11221850, 17700520, 14586402, 23580612, 22521726, 11704867
- GATA2 (GATA binding protein 2): NTNU Curated; PMID 16061939
- GFAP (glial fibrillary acidic protein): ExTRI2; PMID 27709799
- GFI1B (growth factor independent 1B transcriptional repressor): ExTRI2, TRRUST, SIGNOR, NTNU Curated (5 up, 0 down); PMID 19965638, 20143233
- GKN1 (gastrokine 1): ExTRI2; PMID 28910443
- GLB1 (galactosidase beta 1): NTNU Curated (3 up, 0 down); PMID 16301215, 21327791
- GNRH1 (gonadotropin releasing hormone 1): ExTRI2, TRRUST, GEREDB, DoRothEA_A (13 up, 2 down); PMID 15319450, 15138251, 9544983, 11397896, 16337733, 7565769, 22074952, 10674395 and 2 more
- GNRHR (gonadotropin releasing hormone receptor): ExTRI2, NTNU Curated (2 up, 3 down); PMID 12446597, 15388790, 27268078
- HBB (hemoglobin subunit beta): ExTRI2, GEREDB; PMID 2302733, 2853685
- HK2 (hexokinase 2): ExTRI2 (3 up, 0 down); PMID 33970409
- HLA-C (major histocompatibility complex, class I, C): ExTRI2; PMID 27817866
- HNF1A (HNF1 homeobox A): ExTRI2; PMID 16301215
- HOXD10 (homeobox D10): ExTRI2, SIGNOR (4 up, 0 down); PMID 25301728
- HOXD11 (homeobox D11): ExTRI2, SIGNOR (2 up, 0 down); PMID 25301728
- HPGDS (hematopoietic prostaglandin D synthase): HTRI, TRRUST, NTNU Curated, DoRothEA_A; PMID 10998423
- IFNG (interferon gamma): ExTRI2; PMID 31266507
- IGFBP2 (insulin like growth factor binding protein 2): ExTRI2; PMID 34897892, 30063439
- IGHD (immunoglobulin heavy constant delta): ExTRI2 (2 up, 0 down); PMID 1423591, 15252056
- IL17A (interleukin 17A): ExTRI2, NTNU Curated (2 up, 0 down); PMID 24613343, 31103264, 33594317
- IL2 (interleukin 2): ExTRI2, TRRUST, CytReg, NTNU Curated, DoRothEA_A (18 up, 2 down); PMID 11781715, 9135552, 8660843, 16498406, 9047239, 17548609, 8977179, 7989759 and 12 more
- IL4 (interleukin 4): ExTRI2, TRRUST, SIGNOR, CytReg, GEREDB, NTNU Curated, DoRothEA_A (7 up, 9 down); PMID 11781715, 19804407, 26840450, 7989759
- IL5 (interleukin 5): ExTRI2, TRRUST, CytReg, NTNU Curated, DoRothEA_A (6 up, 5 down); PMID 10491186, 11509003, 8120390, 10359895
- ISL1 (ISL LIM homeobox 1): ExTRI2, NTNU Curated, Pavlidis2021 (2 up, 0 down); PMID 20960024
- KISS1 (KiSS-1 metastasis suppressor): ExTRI2; PMID 27268078
- LCT (lactase): ExTRI2, HTRI, TRRUST, GEREDB, DoRothEA_A (5 up, 0 down); PMID 20960210, 16301215
- LGALS4 (galectin 4): ExTRI2, TRRUST (2 up, 0 down); PMID 12391146
- LPL (lipoprotein lipase): ExTRI2, NTNU Curated (2 up, 0 down); PMID 1416992, 7642649
- MAD2L1 (mitotic arrest deficient 2 like 1): TRRUST; PMID 15563594
- MFAP2 (microfibril associated protein 2): ExTRI2 (2 up, 0 down); PMID 36527580
- MUCL1 (mucin like 1): GEREDB, NTNU Curated (2 up, 0 down); PMID 16720387
- MYH1 (myosin heavy chain 1): SIGNOR (2 up, 0 down); PMID 15728583
- MYH10 (myosin heavy chain 10): SIGNOR (2 up, 0 down); PMID 15728583
- MYH2 (myosin heavy chain 2): SIGNOR (2 up, 0 down); PMID 15728583
- NCAPH (non-SMC condensin I complex subunit H): ExTRI2; PMID 34768935
- NOS2 (nitric oxide synthase 2): ExTRI2, HTRI, GEREDB, NTNU Curated (11 up, 5 down); PMID 19467240, 22349263, 24459328, 14630716, 11134960, 26271992
- NTHL1 (nth like DNA glycosylase 1): NTNU Curated; PMID 20185827
- OGN (osteoglycin): ExTRI2; PMID 12020827
- OLR1 (oxidized low density lipoprotein receptor 1): ExTRI2, NTNU Curated (4 up, 0 down); PMID 16173915, 21796333
- PAX3 (paired box 3): ExTRI2, GEREDB (2 up, 0 down); PMID 16179863
- PAX6 (paired box 6): ExTRI2; PMID 17140559
- PDCD1LG2 (programmed cell death 1 ligand 2): ExTRI2; PMID 19710692
- PDRG1 (p53 and DNA damage regulated 1): NTNU Curated; PMID 14562055
- POU2F2 (POU class 2 homeobox 2): ExTRI2, GEREDB (2 up, 0 down); PMID 8334992, 32878923
- PRKCA (protein kinase C alpha): ExTRI2; PMID 34242723
- PRL (prolactin): ExTRI2, NTNU Curated (2 up, 0 down); PMID 2065979, 8148036, 9973253, 22961715
- PTGIR (prostaglandin I2 receptor): HTRI, TRRUST, NTNU Curated, DoRothEA_A (2 up, 0 down); PMID 19118563
- PTPRC (protein tyrosine phosphatase receptor type C): ExTRI2, NTNU Curated (2 up, 0 down); PMID 16616894
- RAD51B (RAD51 paralog B): ExTRI2 (2 up, 0 down); PMID 37858068
- RN7SK (RNA component of 7SK nuclear ribonucleoprotein): ExTRI2; PMID 1535687, 22961715
- RNU2-1 (RNA, U2 small nuclear 1): GEREDB; PMID 1739980
- RNU6-1 (RNA, U6 small nuclear 1): NTNU Curated (2 up, 0 down); PMID 22310390
- RPE65 (retinoid isomerohydrolase RPE65): TFactS
- RPS14 (ribosomal protein S14): ExTRI2; PMID 8211378
- RPS6KA2 (ribosomal protein S6 kinase A2): ExTRI2; PMID 24717932
- SERPINA3 (serpin family A member 3): ExTRI2; PMID 37369719
- SIRT1 (sirtuin 1): ExTRI2; PMID 28199510
- SLC26A3 (solute carrier family 26 member 3): ExTRI2, NTNU Curated (2 up, 0 down); PMID 1560002, 9537509, 9823775
- SNAI1 (snail family transcriptional repressor 1): ExTRI2 (2 up, 0 down); PMID 28489585, 37246325
- SNAI2 (snail family transcriptional repressor 2): ExTRI2, TRRUST, SIGNOR (4 up, 2 down); PMID 23836662, 28489585
- SPI1 (Spi-1 proto-oncogene): NTNU Curated, DoRothEA_A; PMID 16352814
- SPP1 (secreted phosphoprotein 1): TRRUST, GEREDB, NTNU Curated, DoRothEA_A (2 up, 0 down); PMID 11126367, 12650610
- STAT4 (signal transducer and activator of transcription 4): NTNU Curated; PMID 16301617
- TFAP2A (transcription factor AP-2 alpha): TFactS, DoRothEA_A (2 up, 0 down); PMID 8692702
- TK1 (thymidine kinase 1): TRRUST; PMID 15831936
- TNF (tumor necrosis factor): ExTRI2, GEREDB, NTNU Curated; PMID 11393654, 16255744, 29138532, 27998003
- TNNT2 (troponin T2, cardiac type): ExTRI2; PMID 34242723
- TRAPPC4 (trafficking protein particle complex subunit 4): ExTRI2 (2 up, 0 down); PMID 24717932
- TTC3 (tetratricopeptide repeat domain 3): ExTRI2 (5 up, 0 down); PMID 34257651
- TWIST1 (twist family bHLH transcription factor 1): ExTRI2, TRRUST, SIGNOR (5 up, 2 down); PMID 23836662, 28489585, 37246325
- UGT2B7 (UDP glucuronosyltransferase family 2 member B7): ExTRI2, HTRI, TRRUST, TFactS, NTNU Curated, DoRothEA_A (6 up, 0 down); PMID 10779377, 10833461
- VIM (vimentin): ExTRI2; PMID 37246325
- VWF (von Willebrand factor): HTRI, TRRUST, DoRothEA_A (2 up, 1 down); PMID 9694713, 7507210
- ZEB1 (zinc finger E-box binding homeobox 1): ExTRI2; PMID 28489585

Repressed targets (47):
- AR (androgen receptor): ExTRI2, TRRUST; PMID 21387309, 11997177, 30649323
- CD69 (CD69 molecule): ExTRI2; PMID 32617828
- CDKN2B (cyclin dependent kinase inhibitor 2B): NTNU Curated (0 up, 3 down); PMID 17316622
- CDX2 (caudal type homeobox 2): ExTRI2, HTRI, TRRUST, NTNU Curated, DoRothEA_A (9 up, 5 down); PMID 16278805, 11278400, 20637099, 20876643, 21051540, 34517901, 19617623, 31295506
- CRP (C-reactive protein): NTNU Curated (0 up, 3 down); PMID 16116232, 22750226
- CTNNB1 (catenin beta 1): ExTRI2; PMID 26276171
- CXCL8 (C-X-C motif chemokine ligand 8): ExTRI2, CytReg, NTNU Curated (2 up, 12 down); PMID 12707271, 8999951, 10437913, 12144930, 16827100, 29138532, 31330222
- CYP1A1 (cytochrome P450 family 1 subfamily A member 1): NTNU Curated; PMID 8632766, 8729008
- CYP4A11 (cytochrome P450 family 4 subfamily A member 11): GEREDB, NTNU Curated (1 up, 1 down); PMID 17481938
- DANT2 (DXZ4 associated non-coding transcript 2, distal): ExTRI2; PMID 34242723
- FBXO32 (F-box protein 32): ExTRI2; PMID 18599544
- FSHR (follicle stimulating hormone receptor): ExTRI2; PMID 15817654
- HBG1 (hemoglobin subunit gamma 1): ExTRI2, HTRI, TRRUST, GEREDB, NTNU Curated, DoRothEA_A (2 up, 11 down); PMID 2336386, 19327156, 2007132, 10721715, 2474800
- HLA-DRA (major histocompatibility complex, class II, DR alpha): ExTRI2, HTRI, NTNU Curated, DoRothEA_A (1 up, 9 down); PMID 15105429, 19280058, 11533238, 10437913, 16827100, 16360016
- IFNA1 (interferon alpha 1): ExTRI2 (0 up, 2 down); PMID 16166650
- IL1R2 (interleukin 1 receptor type 2): ExTRI2; PMID 32617828
- IL3 (interleukin 3): ExTRI2, CytReg, NTNU Curated, DoRothEA_A (2 up, 2 down); PMID 8454603, 9047239, 16498406, 8120390, 11997340
- IL6 (interleukin 6): ExTRI2, CytReg (2 up, 1 down); PMID 18356242, 29138532
- ITGAX (integrin subunit alpha X): ExTRI2, NTNU Curated (0 up, 2 down); PMID 12144930
- ITGB2 (integrin subunit beta 2): ExTRI2, NTNU Curated (0 up, 2 down); PMID 12144930
- KCNA2 (potassium voltage-gated channel subfamily A member 2): ExTRI2; PMID 30247265
- LRFN4 (leucine rich repeat and fibronectin type III domain containing 4): ExTRI2 (0 up, 3 down); PMID 37592110
- MLXIPL (MLX interacting protein like): ExTRI2, NTNU Curated (0 up, 5 down); PMID 19359385
- NFKB: NTNU Curated; PMID 21796333
- NFKB1 (nuclear factor kappa B subunit 1): NTNU Curated; PMID 21796333
- NFKB2 (nuclear factor kappa B subunit 2): NTNU Curated; PMID 21796333
- NOC3L (NOC3 like DNA replication regulator): ExTRI2; PMID 31383772
- NOX4 (NADPH oxidase 4): ExTRI2, NTNU Curated (0 up, 2 down); PMID 21399967
- NRL (neural retina leucine zipper): ExTRI2; PMID 32878923
- OPRM1 (opioid receptor mu 1): ExTRI2, NTNU Curated (0 up, 3 down); PMID 8858915, 30247265
- PECAM1 (platelet and endothelial cell adhesion molecule 1): ExTRI2, NTNU Curated; PMID 12144930
- PLIN4 (perilipin 4): ExTRI2; PMID 37369719
- POU1F1 (POU class 1 homeobox 1): ExTRI2, NTNU Curated; PMID 8943298, 22961715
- PTPN6 (protein tyrosine phosphatase non-receptor type 6): ExTRI2; PMID 18948549
- RELA (RELA proto-oncogene, NF-kB subunit): NTNU Curated; PMID 21796333
- RELB (RELB proto-oncogene, NF-kB subunit): NTNU Curated; PMID 21796333
- SELE (selectin E): ExTRI2, GEREDB (0 up, 3 down); PMID 17192276
- SFTA3 (surfactant associated 3): ExTRI2; PMID 1645783
- SLC7A11 (solute carrier family 7 member 11): ExTRI2, NTNU Curated (0 up, 4 down); PMID 23592778
- TGIF2 (TGFB induced factor homeobox 2): ExTRI2; PMID 32617828
- TGM2 (transglutaminase 2): NTNU Curated; PMID 19058140
- THRB (thyroid hormone receptor beta): GEREDB, NTNU Curated; PMID 9220031
- TRIB1 (tribbles pseudokinase 1): ExTRI2 (1 up, 1 down); PMID 9220031
- TSHB (thyroid stimulating hormone subunit beta): NTNU Curated; PMID 8754837
- UTF1 (undifferentiated embryonic cell transcription factor 1): ExTRI2; PMID 10409735
- VCAM1 (vascular cell adhesion molecule 1): ExTRI2, HTRI, TRRUST, GEREDB, NTNU Curated, DoRothEA_A (0 up, 7 down); PMID 9694713, 17192276, 12144930
- ZFP42 (ZFP42 zinc finger protein): ExTRI2, NTNU Curated, Pavlidis2021; PMID 7945330, 9528758

Targets with no sign in the literature, given a positive sign by the database's default rules (80):
- ACSL3 (acyl-CoA synthetase long chain family member 3): ExTRI2; PMID 30649323
- ANLN (anillin, actin binding protein): ExTRI2; PMID 30649323
- APEX1 (apurinic/apyrimidinic endodeoxyribonuclease 1): ExTRI2; PMID 19541747
- AQP2 (aquaporin 2): ExTRI2; PMID 28298358
- ATP2A2 (ATPase sarcoplasmic/endoplasmic reticulum Ca2+ transporting 2): ExTRI2; PMID 8930809
- BDKRB1 (bradykinin receptor B1): ExTRI2, TRRUST, DoRothEA_A; PMID 10842322
- BGLAP (bone gamma-carboxyglutamate protein): ExTRI2; PMID 10841186
- CAPN6 (calpain 6): TRRUST, NTNU Curated; PMID 21255642
- CCL4 (C-C motif chemokine ligand 4): ExTRI2; PMID 29138532
- CDC6 (cell division cycle 6): ExTRI2, NTNU Curated; PMID 12006585
- CDKN2A (cyclin dependent kinase inhibitor 2A): HTRI; PMID 19340300
- CHIA (chitinase acidic): ExTRI2; PMID 18602573
- CR2 (complement C3d receptor 2): ExTRI2, NTNU Curated, Pavlidis2021; PMID 1534100, 7680653, 17513763
- CTHRC1 (collagen triple helix repeat containing 1): ExTRI2; PMID 28303973
- DKK1 (dickkopf Wnt signaling pathway inhibitor 1): ExTRI2; PMID 15942669
- DLGAP5 (DLG associated protein 5): ExTRI2; PMID 31454442
- ENO2 (enolase 2): ExTRI2; PMID 16337733
- ESR1 (estrogen receptor 1): ExTRI2, NTNU Curated; PMID 18000219, 20215511, 23521829
- FABP7 (fatty acid binding protein 7): ExTRI2; PMID 21771320
- FCER2 (Fc epsilon receptor II): ExTRI2; PMID 17513763
- FDPS (farnesyl diphosphate synthase): NTNU Curated; PMID 19056481
- FGF4 (fibroblast growth factor 4): ExTRI2, NTNU Curated; PMID 8143853, 22718759, 7590241, 12136102
- FGFR1 (fibroblast growth factor receptor 1): ExTRI2; PMID 34897892
- FGL2 (fibrinogen like 2): NTNU Curated; PMID 12752447
- GABRA6 (gamma-aminobutyric acid type A receptor subunit alpha6): TFactS
- GATA1 (GATA binding protein 1): TRRUST; PMID 7499351
- GCM1 (GCM transcription factor 1): TRRUST, DoRothEA_A; PMID 11071865
- GPIHBP1 (glycosylphosphatidylinositol anchored high density lipoprotein binding protein 1): ExTRI2; PMID 31002917
- GSK3B (glycogen synthase kinase 3 beta): ExTRI2; PMID 23951236
- H2AC18 (H2A clustered histone 18): TRRUST, NTNU Curated; PMID 10064132, 2007132, 7646519
- HCRTR2 (hypocretin receptor 2): HTRI, Pavlidis2021; PMID 20156195
- HMGA1 (high mobility group AT-hook 1): ExTRI2, NTNU Curated; PMID 24367622
- HOXB1 (homeobox B1): ExTRI2, NTNU Curated; PMID 22718759, 22396547
- ID1 (inhibitor of DNA binding 1): ExTRI2, TRRUST, GEREDB; PMID 19212692
- IL1B (interleukin 1 beta): NTNU Curated; PMID 9575225
- IL2RA (interleukin 2 receptor subunit alpha): ExTRI2, TRRUST; PMID 9135552
- IL33 (interleukin 33): ExTRI2; PMID 34675193
- JAG2 (jagged canonical Notch ligand 2): ExTRI2; PMID 10662552
- KIF15 (kinesin family member 15): ExTRI2; PMID 31454442
- LEP (leptin): GEREDB; PMID 11369443
- LY6E (lymphocyte antigen 6 family member E): NTNU Curated; PMID 10395674
- LY9 (lymphocyte antigen 9): ExTRI2; PMID 22961715
- MAML2 (mastermind like transcriptional coactivator 2): ExTRI2; PMID 27207652
- MAPK1 (mitogen-activated protein kinase 1): ExTRI2; PMID 23172665
- MATN1 (matrilin 1): ExTRI2; PMID 9614136
- MS4A2 (membrane spanning 4-domains A2): HTRI, DoRothEA_A; PMID 12697656
- MYC (MYC proto-oncogene, bHLH transcription factor): DoRothEA_A
- NCAPG (non-SMC condensin I complex subunit G): ExTRI2; PMID 31454442
- NDC80 (NDC80 kinetochore complex component): ExTRI2; PMID 31454442
- NDP (norrin cystine knot growth factor NDP): ExTRI2; PMID 15806314
- NES (nestin): ExTRI2, NTNU Curated; PMID 19147497
- NEU1 (neuraminidase 1): ExTRI2; PMID 1348855
- NKX2-1 (NK2 homeobox 1): ExTRI2; PMID 8920965
- NPFF (neuropeptide FF-amide peptide precursor): GEREDB, NTNU Curated; PMID 16515822
- NUF2 (NUF2 component of NDC80 kinetochore complex): ExTRI2; PMID 31454442
- PHF11 (PHD finger protein 11): ExTRI2, NTNU Curated; PMID 21320718
- PLAU (plasminogen activator, urokinase): TRRUST, DoRothEA_A; PMID 10951201
- POLI (DNA polymerase iota): NTNU Curated; PMID 22509890
- POU2AF1 (POU class 2 homeobox associating factor 1): TRRUST, DoRothEA_A; PMID 11847120
- PTTG1 (PTTG1 regulator of sister chromatid separation, securin): NTNU Curated; PMID 18550719
- RBP4 (retinol binding protein 4): ExTRI2; PMID 15505033
- RPTOR (regulatory associated protein of MTOR complex 1): ExTRI2, HTRI, TRRUST, NTNU Curated, DoRothEA_A; PMID 21060808
- RRM2 (ribonucleotide reductase regulatory subunit M2): NTNU Curated; PMID 11978967
- RRM2B (ribonucleotide reductase regulatory TP53 inducible subunit M2B): TRRUST, DoRothEA_A; PMID 11978967
- S100A4 (S100 calcium binding protein A4): ExTRI2; PMID 27096393
- SCGB2A1 (secretoglobin family 2A member 1): ExTRI2; PMID 8224520
- SDC4 (syndecan 4): ExTRI2, TRRUST, GEREDB; PMID 19212692
- SESN2 (sestrin 2): ExTRI2; PMID 34249922
- SFRP2 (secreted frizzled related protein 2): ExTRI2, NTNU Curated; PMID 16077992
- SLC22A1 (solute carrier family 22 member 1): ExTRI2; PMID 23266821
- SNAPC1 (small nuclear RNA activating complex polypeptide 1): TRRUST, DoRothEA_A; PMID 9644240
- SOX2 (SRY-box transcription factor 2): ExTRI2, NTNU Curated; PMID 16077994
- SPIB (Spi-B transcription factor): ExTRI2; PMID 24801987
- SPX (spexin hormone): ExTRI2; PMID 6552731, 31730796
- ST6GAL1 (ST6 beta-galactoside alpha-2,6-sialyltransferase 1): TRRUST, DoRothEA_A; PMID 10814704
- TESC (tescalcin): ExTRI2; PMID 31002343
- TSC22D3 (TSC22 domain family member 3): DoRothEA_A
- TXNRD1 (thioredoxin reductase 1): TRRUST, DoRothEA_A; PMID 11375392
- VANGL2 (VANGL planar cell polarity protein 2): ExTRI2; PMID 15809738
- WNT3 (Wnt family member 3): ExTRI2; PMID 15754041

Regulator: POU2F1 (POU class 2 homeobox 1)
